Summary of the COVID-adapted colorectal pathway
Implementation of a risk mitigating COVID-adapted colorectal cancer pathway. Janice Miller, et al. BMJ Open Qual. 2021;10(1):e001135. PMC7802393, F1

A summary of the COVID-adapted colorectal pathway. Patients were triaged by colorectal consultants with information provided from general practice. They proceeded through the pathway in a stepwise fashion being stratified by qFIT results. CRC, colorectal cancer; FBC, full blood count; GP, general practitionaer; IDA, iron deficiency anaemia; OPD, outpatients department; qFIT, quantitative faecal immunochemical test; USOC, urgent suspicion of cancer; U&E, urea and electrolytes.
